Dioxins and Dioxin-like Compounds
Homo sapiens, Comparative Toxicogenomics Database, MeSH D000072316

Effects on cell and tissue processes:
- Dioxins and Dioxin-like Compounds affects thyroid hormone metabolic process, in Serum (PMID 17687447)
